Text mining of the figure suggests these Homo sapiens genes: TNF, TLR4, DMRT1, TRAF3, CCND1, IRF3, TRAF6

Caption: Schematic of Dmrt1 repressing immune response but promoting proliferation of mGSCs
Paper: Dmrt1 regulates the immune response by repressing the TLR4 signaling pathway in goat male germline stem cells. Yu-Dong Wei, et al. Zool Res. 2021 Jan 18;42(1):14-27. PMC7840460, Figure 7
Pathway figure: Dmrt1 repressing immune response but promoting proliferation of mGSCs
